One subsystem of iECUMN_1333, a genome-scale metabolic model of Escherichia coli UMN026: 2 reactions and 4 genes.

reaction | equation | compartment | EC | gene rule | PMID
Penicillin transport via outer membrane porin | Penicillin G [extracellular space] <=> Penicillin G [periplasm] | several | - | phoE or ompF or ompN or ompC | -
6 aminopenicillanic acid transport via outer membrane porin | 6 Aminopenicillanic acid [extracellular space] <=> 6 Aminopenicillanic acid [periplasm] | several | - | phoE or ompF or ompN or ompC | -

Subsystem: penicillin breakdown